EC 1.4.1.27: glycine cleavage system (BRENDA) (part 2 of 2)

Vazquez, A.; Markert, E.K.; Oltvai, Z.N. Serine biosynthesis with one carbon catabolism and the glycine cleavage system represents a novel pathway for ATP generation (2011), PLoS ONE, 6, e25881 .
Organisms: Homo sapiens
Function: physiological function (construction of a genome-scale model of human cell metabolism to investigate the potential metabolic alterations in cells using net zero ATP glycolysis. A pathway for ATP generation involves reactions from serine biosynthesis, one-carbon metabolism and the glycine cleavage system, and is transcriptionally upregulated in an inducible murine model of Myc-driven liver tumorigenesis. This pathway has a predicted two-fold higher flux rate in cells using net zero ATP glycolysis than those using standard glycolysis and generates twice as much ATP with significantly lower rate of lactate, but higher rate of alanine secretion)

Zubacova, Z.; Novak, L.; Bublikova, J.; Vacek, V.; Fousek, J.; Ridl, J.; Tachezy, J.; Dolezal, P.; Vlcek, C.; Hampl, V. The mitochondrion-like organelle of Trimastix pyriformis contains the complete glycine cleavage system (2013), PLoS ONE, 8, e55417 .
Organisms: Paratrimastix pyriformis
Protein: B0F467, B0F465, B0F466, B0F476, B0F460 (B0F467 i.e. component H-protein, B0F465 and B0F466 i.e. subunits 1 and 2 of glycine dehydrogenase component P-protein, cf. EC 1.4.4.2, B0F476 i.e. component L-protein, B0F460 i.e. aminomethyltransferase component T-protein, cf. EC 2.1.2.10)
Function: physiological function (H-protein of the glycine cleavage system localizes into vesicles in the cell of Trimastix. When overexpressed in yeast, H- and P-protein are transported into mitochondrion. The first 16 amino acids of H-protein are necessary for this transport)
Localisation: mitochondrion (mitochondrion-like organelle)
Post-translational modification: proteolytic modification (the first 16 amino acids of component H-protein are necessary for transport to the mitochondrion-like organelle)

Lokanath, N.; Kuroishi, C.; Okazaki, N.; Kunishima, N. Crystal structure of a component of glycine cleavage system T-protein from Pyrococcus horikoshii OT3 at 1.5 A resolution (2005), Proteins, 58, 769-773 .
Organisms: Pyrococcus horikoshii
Protein: gcvT (O58888) (i.e. aminomethyltransferase component T-protein, cf. EC 2.1.2.10)
Crystal structure: structure of component T-protein, at 1.5 A resolution. The dimeric state might be essential for the function. The role of residue Glu100 might be the activation of the N10 atom of tetrahodrofolate by increasing its nucleophilic character. The H-protein-T-protein interface includes invariant residues Arg327, Tyr330, and Arg376 of domain III, and Lys20, Phe24, Gly26, Ser35, Ile36, Leu248, Gly249, Asp252, Thr253, Arg255, and Leu262 of domains I and II
Names used: GCVT; T-protein

Yang, D.; Wang, Z.; Ma, J.; Fu, Q.; Wu, L.; Wang, H.; Wang, S.; Yan, Y.; Sun, J. Glycine cleavage system and cAMP receptor protein co-regulate CRISPR/cas3 expression to resist bacteriophage (2020), Viruses, 12, 90 .
Organisms: Escherichia coli
Protein: gcvT (P27248), gcvH (P0A6T9), gcvP (P33195) (P27248 i.e. aminomethyltransferase component T-protein, cf. EC 2.1.2.10, P0A6T9 i.e. component H-protein, P33195 i.e. glycine dehydrogenase component P-protein, cf. EC 1.4.4.2)
Function: physiological function (glycine cleavage system and cAMP receptor protein coregulate Cas3 of the CRISPR/Cas system and contribute to the defence against invasive genetic elements. Silencing of the glycine cleavage system encoded by the gcvTHP operon reduces Cas3 expression. Addition of N5,N10-methylene tetrahydrofolate activates Cas3 expression. A cAMP receptor protein encoded by Crp activates Cas3 expression via binding to the Cas3 promoter in response to cAMP concentration. The glycine cleavage system regulates Cas3 through association with cAMP receptor protein)
Names used: GcvH (H-protein); GcvP (glycine dehydrogenase); GCVT (aminomethyltransferase)

Yadav, U.; Sundd, M. Backbone chemical shift assignments of the glycine cleavage complex H protein of Escherichia coli (2018), Biomol. NMR Assign., 12, 163-165 .
Organisms: Escherichia coli
Function: metabolism the enzyme is one of the four components that form the glycine cleavage complex (GCS), essential for the synthesis of C1 (one-carbon units) for cell metabolism, by the oxidative cleavage of glycine. The glycine cleavage complex (GCS), in cooperation with GCA (serine hydroxymethyltransferase) regulates the endogenous levels of glycine and C1 units in the cell. This system comprises four loosely associated proteins, namely GcvP (a pyridoxal phosphate-containing protein), GcvH (a protein that carries aminomethyl intermediate), GcvT (protein required for tetrahydrofolate-dependent reaction) and GcvL (a lipoamide dehydrogenase). GcvP decarboxylates glycine and relocates the remaining methylamine moiety to the lipoyl group of GcvH
Expression: the activity of the glycine cleavage complex is repressed by purines (down-regulated); the activity of the glycine cleavage complex is induced in the presence of exogenous glycine (up-regulated)
Names used: glycine cleavage complex